Complex: ABCA1-CDC42 complex
Species: Homo sapiens
Database: CORUM
Description: ApoA-I induces Cdc42-ABCA1 complex formation in human fibroblasts and HEK293 cells. ABCA1 directly links apoA-I binding to activation of the Cdc42 signaling cascade and thereby to cholesterol efflux in fibroblasts.
Functions: positive regulation of cholesterol efflux; cholesterol homeostasis
Cell line: fibroblasts; HEK293 cells
Purification: coimmunoprecipitation
Reference: PMID 16443932

Subunits (2):
- ABCA1 (ATP binding cassette subfamily A member 1): Phospholipid-transporting ATPase ABCA1
- CDC42 (cell division cycle 42): Cell division control protein 42 homolog
